MNXR201379: reaction in the MetaNetX namespace

Reaction: reduced [NADPH--hemoprotein reductase] (MNXM1090405) + sitosterol (MNXM1371567) + O2 (MNXM735438) = oxidized [NADPH--hemoprotein reductase] (MNXM1090406) + (22S)-22-hydroxysitosterol (MNXM13512) + H2O (WATER)
Not balanced or not checked.
Compounds:
- reduced [NADPH--hemoprotein reductase] (MNXM1090405; rheaG:11964)
- sitosterol (MNXM1371567; chebi:27693), C29H50O, charge 0, SMILES CC[C@H](CC[C@@H](C)[C@H]1CC[C@H]2[C@@H]3CC=C4C[C@@H](O)CC[C@]4(C)[C@H]3CC[C@]12C)C(C)C
- O2 (MNXM735438; chebi:15379), O2, charge 0, SMILES O=O
- oxidized [NADPH--hemoprotein reductase] (MNXM1090406; rheaG:11965)
- (22S)-22-hydroxysitosterol (MNXM13512; chebi:187980), C29H50O2, charge 0, SMILES CC[C@H](C[C@H](O)[C@@H](C)[C@H]1CC[C@H]2[C@@H]3CC=C4C[C@@H](O)CC[C@]4(C)[C@H]3CC[C@]12C)C(C)C
- H2O (WATER; mnx:WATER), H2O, charge 0, SMILES [H]O[H]

The same reaction in each source database:
- Rhea 70071: sitosterol + reduced [NADPH--hemoprotein reductase] + O2 = (22S)-22-hydroxysitosterol + oxidized [NADPH--hemoprotein reductase] + H2O + H(+)
